Regulon: STB1 regulon
Species: Saccharomyces cerevisiae S288c
Database: YEASTRACT+
Systematic name: YNL309W
Product: Stb1p
Targets: 320 genes: 0 with DNA binding evidence, 320 with expression evidence, 0 with both
Sign: positive means that the factor raises the gene's expression

Microarray analysis - WT vs TF Deletion (indirect evidence; Reimand 2010, PMID 20385592). Strain BY4741; S288C; R1158. Condition: Standard YPD conditions Dataset ewxtracted from The Longhorn Array Database (LAD). Transcription factor gene deletion. Genes negatively regulated (170):
PAU8, PHO3, PHO5, VID24, MRPS9, MBA1, FTH1, YBR226C, SNF5, PHO89, ATG22, PGK1, RRG1, ILT1, CCC2, YDR271C, PHM6, HXT6, HXT3, YDR431W, PPN1, PHO8, FIT1, SIT1, MIG3,
FCY21, GLO3, FTR1, YFL064C, IOC3, DUG1, BNA6, SUA5, OLE1, HEM2, UGA1, GSC2, CAX4, ERG25, ELP2, ARN2, ARN1, MAS2, PUT2, CPR2, MSH1, NMD3, ERG9, RIX1, PHO12,
AVT7, SQT1, CPS1, TIM17, MNN14, BAT2, DAN1, DAN4, YKL153W, APE1, YKL030W, MAE1, LAC1, SPO14, PTR2, YLL067C, TPO1, ISA1, YEH1, GAT3, SMF3, EMA19, TIS11, SPE4, SAM1,
YLR232W, THI7, HSP60, ECM38, MMS22, LUG1, TAL1, YLR374C, INA1, YLR462W, YLR463C, YLR464W, YRF1-5, YML133C, PHO84, COQ5, CAC2, DAK1, POB3, PPZ1, YMR007W, ANY1, RCH1, ARA2, VBA1,
PGM2, ADE17, CIN4, GCV2, TDA1, ADE4, YMR304C-A, UPA2, YMR315W, YMR316C-B, YMR317W, YNL324W, MSB3, BOR1, NAR1, LAP3, YNL190W, AAH1, YNL115C, AQR1, LAP2, ASI3, PPG1, BRE5, BIO5,
ENB1, PFK27, YOL106W, IZH4, IZH2, PET127, YOR019W, RSB1, TGL5, STE4, RDL1, RAX1, MCH5, COT1, PYK2, SOG2, PDE2, FRE3, FIT2, FIT3, YOR389W, MDL2, YAH1, PEP4, COX11,
ECM23, IRC15, HST2, AIM45, TIF6, MEP3, SFT2, FUI1, BAP2, PRY1, NET1, YKR104W, YML040W, YMR045C, YNL284C-A, YOL103W-A, YOR192C-A, YPL257W-A, YML045W-A, YLR434C

Microarray analysis - WT vs TF Deletion (indirect evidence; Reimand 2010, PMID 20385592). Strain BY4741; S288C; R1158. Condition: Standard YPD conditions Dataset ewxtracted from The Longhorn Array Database (LAD). Transcription factor gene deletion. Genes positively regulated (150):
YBR089W, FES1, OPY1, SWD3, DER1, GPX2, YPT10, SDH8, CHA1, MAK31, FEN2, ERS1, YCR090C, YCR099C, GUD1, UGA4, RPL35A, DLD1, YDL172C, IWR1, ASM4, RPL31A, KNH1, PRM7, GPR1,
RPN4, YDL009C, SOK1, YDR008C, DAD1, NSI1, CPP3, FMP16, TVP23, KIN1, MTC5, EKI1, YDR209C, SPR28, HTA1, SWM1, ZIP1, ERD1, RPS17B, SPP41, YDR476C, PUF6, SEC20, SDH7, RBA50,
QCR7, YDR537C, RMD6, DLD3, HHY1, SMB1, RPL34A, UBC6, BOI2, RTR1, COX15, DDI1, MYG1, SNO3, FET5, ACT1, GNA1, YFL012W, AUA1, DEG1, HXK1, RAD6, MPO1, NQM1, CLB6,
YGR137W, CAB4, MAL13, RPS20, ARD1, ARG4, YHR054C, SAM35, BZZ1, LAM1, NVJ1, RPL34B, REE1, PIR5, LSM1, MRPL49, MPP10, MOG1, YJR096W, JJJ3, JEN1, ADD66, HAP4, CWP1, MMO1,
YKR073C, YKR075C, PAU18, GTT2, SDH2, COX12, RPL22A, RPS31, TOS4, YLR217W, URA4, ARG7, ABF2, PRE5, YMR321C, SKP2, ZIM17, STB1, RIO2, MIC27, SIS1, YNR014W, DCP1, RIB4, SHR5,
OPI10, STI1, CDC21, HIS3, YOR203W, RPB10, MBF1, HSP82, FMP40, OXR1, MEX67, GLR1, SWI1, AGC1, ALE2, CTF4, YPR195C, DFP2, SRO77, HTA2, HHF1, HHT1, GAL7, POL30, MIP6
